# DVU1063 regulon

Organism: Desulfovibrio vulgaris str. Miyazaki F
Source: RegPrecise 3
Regulator type: Transcription factor
Regulation mode: activator
Size: 19 genes in 10 operons
Method: comparative genomics reconstruction; positions are relative to the first gene's start codon

Regulated operons:
- flgB-flgC-fliE-fliF-fliG-fliH-fliI. Site: GGCAAATCCTGCC at -262 (score 4.6). Genes: flgB (DvMF_2284): Flagellar basal-body rod protein FlgB; flgC (DvMF_2285): Flagellar basal-body rod protein FlgC; fliE (DvMF_2286): Flagellar hook-basal body complex protein FliE; fliF (DvMF_2287): Flagellar M-ring protein FliF; fliG (DvMF_2288): Flagellar motor switch protein FliG; fliH (DvMF_2289): Flagellar assembly protein FliH; fliI (DvMF_2290): flagellar protein export ATPase FliI.
- DvMF_0509. Site: GGCAAAGCTTGCC at -185 (score 4.1). Genes: DvMF_0509: diguanylate cyclase.
- fliK-flgD-flgE. Site: TGCATATTTTTCC at 1 (score 4.3). Genes: fliK (DvMF_0248): Flagellar hook-length control protein FliK; flgD (DvMF_0247): Flagellar basal-body rod modification protein FlgD; flgE (DvMF_0246): Flagellar hook protein FlgE.
- DvMF_0574. Site: GGCAAAATCGTCC at -26 (score 4.1). Genes: DvMF_0574: hypothetical protein.
- flgE. Sites: GGCAGGTTCTGCC at -206 (score 4.5); GGAAGAATCTTCC at -96 (score 4.8). Genes: flgE (DvMF_1808): Flagellar hook protein FlgE.
- DvMF_1812. Site: GGAAAAAACTTCC at -24 (score 4.7). Genes: DvMF_1812: hypothetical protein.
- DvMF_2283. Site: GGCAGGATTTGCC at -410 (score 4.6). Genes: DvMF_2283: TPR domain protein.
- fliD-fliS. Site: GGAAATTTCTTCC at -29 (score 4.7). Genes: fliD (DvMF_2912): Flagellar hook-associated protein FliD; fliS (DvMF_2911): Flagellar biosynthesis protein FliS.
- DvMF_0905. Site: GGCAGCTTTTTCC at -126 (score 4.5). Genes: DvMF_0905: Conserved hypothetical protein.
- flaB1. Sites: TGCAAAAAATTCC at -194 (score 4.1); GGAAAATTTTGGC at -140 (score 4.2). Genes: flaB1 (DvMF_0244): Flagellin protein FlaA.

Biological process: Motility
Regulator family: Fis
Regulator locus tag: DvMF_3020
Regulog: DVU1063 - Desulfovibrionales
